Organism: Pseudomonas aeruginosa PAO1
Location: Periplasmic
General function: DNA recombination

Protein: conserved hypothetical protein (PA3263); also called yaiD